Potential usage of nanoparticles for splenic targeting
The spleen in liver cirrhosis: revisiting an old enemy with novel targets. Liang Li, et al. J Transl Med. 2017;15:111. PMC5442653, F3

Diagram of the potential usage of nanoparticles for splenic targeting. Coating nanoparticles with red blood cell-like membrane may be helpful for increasing nanoparticle uptake by splenic leukocytes. These nanoparticles should then be conjugated with drugs targeting specific signaling pathway activated in spleen. a Drug-conjugated nanoparticles may then be ingested by macrophages within the red pulp or marginal zone upon circulation and distribution into the spleen. b These drugs then inhibit pathologically activated signals, such as mTOR signaling, to reverse liver-injury induced splenic perturbations. WP white pulp, MZ marginal zone, RP red pulp. The immunofluorescence image is from an article by Chen K-H and the schematic diagram of mTOR signaling is from a review paper by Sukhbaatar et al. [, ]

Text mining of the figure suggests these Homo sapiens genes: RAB8A, PTEN, AKT3, AKT1, AKT2, MTOR
